cytidine-5'-diphosphate-glycerol biosynthesis

Source: MetaCyc pathway diagram

Identifier: PWY-6626

Processes:
1. H+ + NAD(P)H + DL-glyceraldehyde => NAD(P)+ + glycerol
   catalysed by: 1,3-dihydroxyacetone/glyceraldehyde reductase
2. dihydroxyacetone + H+ + NAD(P)H => NAD(P)+ + glycerol
   catalysed by: 1,3-dihydroxyacetone/glyceraldehyde reductase (needs or is activated by Fe2+) (inhibited by Cu2+, Ni2+)
3. ATP + glycerol => H+ + glycerol 2-phosphate + ADP
   catalysed by: glycerol-2-phosphotransferase
4. CTP + glycerol 2-phosphate + H+ => diphosphate + CDP-2-glycerol
   catalysed by: glycerol-2-phosphate cytidylyltransfrase (needs or is activated by Mg2+) (inhibited by Cu2+, EDTA, Ni2+)
